L-Methionine (S)-S-oxide
KEGG compound C15999

[Properties]
  Formula: C5H11NO3S
  Exact mass: 165.0460
  Mol weight: 165.21

[Reactions]
  L-Methionine + Thioredoxin disulfide + H2O <=> L-Methionine (S)-S-oxide + Thioredoxin (R07606, EC 1.8.4.11, 1.8.4.13)

[Cross-references]
  PubChem: 47205310
  PDB-CCD: MHO[PDBj]
  NIKKAJI: J983.514H
